Pathway figure: Hypothetical model of urokinase‐type plasminogen activator (uPA) system function in retinitis pigmentosa (RP)
Paper: The urokinase‐type plasminogen activator system as drug target in retinitis pigmentosa: New pre‐clinical evidence in the rd10 mouse model. Maurizio Cammalleri, et al. J Cell Mol Med. 2019 Aug;23(8):5176-5192. PMC6653070, F9
Automatic matches of the figure's words to Homo sapiens gene names (unchecked): KNTC1, PLG, PLAU, PRAP1, PLAUR, EEF1B2P2, BHLHE22, RAC1, RNASE1, SETD2

Caption: Hypothetical model of urokinase‐type plasminogen activator (uPA) system function in retinitis pigmentosa (RP). Upon binding to uPAR, uPA catalyses the conversion of plasminogen into plasmin, a serine protease involved in extracellular matrix (ECM) degradation and cell motility. As uPAR lacks an intracellular domain, its uPAR88‐92 sequence forms supramolecular complexes by interacting with transmembrane receptors of which the αvβ3 integrin, originally named vitronectin receptor, acts through multiple intracellular signalling including Rac1 to regulate the transcription of different genes including those encoding inflammatory factors. In the rd10 model, low retinal levels of HIF‐1α may prevent uPA/uPAR transcription thus resulting in low levels of uPA/uPAR proteins that impede plasmin function. Inflammation consequent to rod degeneration may induce αvβ3 integrin expression thus presumably exacerbating inflammatory processes. UPARANT improves RP‐associated damages possibly through inhibition of up‐regulated levels of αvβ3 integrin/Rac1 pathway thus suggesting that the drug may act downstream uPAR. αv, αv integrin subunit; β3, β3 integrin subunit; HIF‐1, hypoxia‐inducible factor 1; uPAR, uPA receptor
